MNXR172771: prostaglandin-endoperoxide synthase

Reaction: Reduced acceptor + (4Z,7Z,10Z,13Z,16Z,19Z)-docosahexaenoate + 2 O2 = Unknown + Acceptor + H2O
Not balanced or not checked.
Compounds:
- Reduced acceptor (MNXM1102420; sabiorkM:3063)
- (4Z,7Z,10Z,13Z,16Z,19Z)-docosahexaenoate (MNXM7161; chebi:77016), C22H31O2, charge -1, SMILES CC/C=C\C/C=C\C/C=C\C/C=C\C/C=C\C/C=C\CCC(=O)[O-]
- O2 (MNXM735438; chebi:15379), O2, charge 0, SMILES O=O
- Unknown (MNXM1104963; sabiorkM:7)
- Acceptor (MNXM8975; keggC:C00028)
- H2O (WATER; mnx:WATER), H2O, charge 0, SMILES [H]O[H]
EC numbers: 1.14.99.1 (prostaglandin-endoperoxide synthase)

The same reaction in each source database:
- SABIO-RK 14969: 2 O2 + Docosahexaenoic acid + Reduced acceptor = Unknown + H2O + Acceptor
